Pentose phosphate pathway in Campylobacter jejuni subsp. jejuni serotype O:6 (strain 81116 / NCTC 11828)

Class: Carbohydrate degradation

Sub-pathway: D-glyceraldehyde 3-phosphate and beta-D-fructose 6-phosphate from D-ribose 5-phosphate and D-xylulose 5-phosphate (non-oxidative stage)
Step 2 of 3: Transaldolase, gene tal (C8J_0257), UniProt A8FK69, EC 2.2.1.2
  D-sedoheptulose 7-phosphate + D-glyceraldehyde 3-phosphate = D-erythrose 4-phosphate + beta-D-fructose 6-phosphate [RHEA:17053]
  Location: Cytoplasm
  Evidence for the pathway: by sequence model
